Reaction: NAD+ + H2O + 3-Sulfino-L-alanine <-> NADH + H+ + NH3 + 3-Sulfinylpyruvate (SABIO-RK)
Pathways: Cysteine and methionine metabolism
KEGG Reaction: R02618